Reactions and enzymes of one metabolic pathway
- 3-oxoadipate enol-lactonase (EC 3.1.1.24): 3-oxoadipate enol-lactone + H2O = 3-oxoadipate
   note: natural substrates
   ids: KEGG R02991; MetaCyc 3-OXOADIPATE-ENOL-LACTONASE-RXN; BRENDA BR11711
- muconolactone DELTA-isomerase (EC 5.3.3.4): (+)-muconolactone = (4,5-dihydro-5-oxofuran-2-yl)-acetate
   note: natural substrates
   ids: KEGG R06990; MetaCyc MUCONOLACTONE-DELTA-ISOMERASE-RXN; BRENDA BR2
- Muconate cycloisomerase (EC 5.5.1.1): (+)-muconolactone = cis,cis-muconate
   note: natural substrates
   ids: KEGG R06989; MetaCyc MUCONATE-CYCLOISOMERASE-RXN; BRENDA BR257
- catechol 1,2-dioxygenase (EC 1.13.11.1); protocatechuate 3,4-dioxygenase (EC 1.13.11.3); hydroxyquinol 1,2-dioxygenase (EC 1.13.11.37): catechol + O2 = cis,cis-muconate
   note: natural substrates
   ids: KEGG R00817; MetaCyc CATECHOL-12-DIOXYGENASE-RXN; SABIO-RK 1160; BRENDA BR37023
Gene names in square brackets are Swiss-Prot proteins with that EC number.

Pathway: catechol degradation to beta-ketoadipate (MetaCyc pathway; reactions matched in BKMS-react)